3-deoxy-manno-octulosonate cytidylyltransferase (gene KDSB, UniProt Q9ZMK4, HMDBP13728); also called CMP-2-keto-3-deoxyoctulosonic acid synthase, CKS, CMP-KDO synthase

Organism: Helicobacter pylori J99
EC: 2.7.7.38
Specific function: Activates KDO (a required 8-carbon sugar) for incorporation into bacterial lipopolysaccharide in Gram-negative bacteria.
Domains: CTP_transf_3 (PF02348)

Associated metabolites:
Lipopolysaccharide

Pathways:
CMP-3-deoxy-D-manno-octulosonate biosynthesis; Lipopolysaccharide biosynthesis (map00540)

Gene Ontology:
Biological process: CMP-keto-3-deoxy-D-manno-octulosonic acid biosynthetic process; lipopolysaccharide biosynthetic process
Cellular component: cytoplasm
Molecular function: 3-deoxy-manno-octulosonate cytidylyltransferase activity

References:
PMID 9923682